# D;F;Mis;N
Organism: Homo sapiens
Source: CancerGeneCensus, mutation type

Members (6):
ACVR1B, AMER1, FANCD2, FBXW7, LRP1B, SMAD4